Organism: Saccharolobus islandicus (strain M.16.4 / Kamchatka #3) (Sulfolobus islandicus)

Sub-pathway: 7,8-dihydroneopterin triphosphate from GTP
Step 1 of 1: GTP cyclohydrolase 1, gene folE (M164_1786), UniProt C4KIH5, EC 3.5.4.16
  GTP + H2O = 7,8-dihydroneopterin 3'-triphosphate + formate + H(+) [RHEA:17473]
  Evidence for the pathway: by sequence model

Pathway: 7,8-dihydroneopterin triphosphate biosynthesis (cofactor biosynthesis) in Saccharolobus islandicus (strain M.16.4 / Kamchatka #3) (Sulfolobus islandicus).
